Pathway figure: Glucose Metabolic Dysfunction in Neurodegenerative Diseases—New Mechanistic Insights and the Potential of Hypoxia as a Prospective Therapy Targeting Metabolic Reprogramming
Paper: Glucose Metabolic Dysfunction in Neurodegenerative Diseases—New Mechanistic Insights and the Potential of Hypoxia as a Prospective Therapy Targeting Metabolic Reprogramming. Rongrong Han, et al. Int J Mol Sci. 2021 Jun;22(11):5887. PMC8198281, F1

Caption: Glucose metabolism and energy homeostasis in the brain. Glucose enters the cell through GLUT and is converted to G6P by HK. Then, G6P can be processed by different metabolic pathways: (1) Glycolysis (shown by red arrows), which leads to lactic acid production or the tricarboxylic acid (TCA) cycle. NADH and FADH2 are subsequently re-oxidized in ETC to produce ATP. (2) The pentose phosphate pathway (PPP) (shown by green arrows), which metabolizes G6P and generates NADPH. NADPH is then used for oxidative stress defense and biosynthetic reactions. (3) Glycogenesis (shown by blue arrows). Abbreviations are as follows: GLUT: glucose transporters; HK: Hexokinase; G6P: glucose-6-phosphate; G1P: glucose-1-phosphate; 6-PG: 6-phosphogluconate; G3P: glyceraldehyde-3-phosphate; 1,3-BPG: 1,3-bisphosphoglycerate; Ru-5P: ribulose-5-phosphate; R-5P: ribose-5-phosphate.
